Reaction catalysed:
- heme b + 3 AH2 + 3 O2 + 2 H(+) = mycobilin a + Fe(2+) + 3 A + 3 H2O
- heme b + 3 AH2 + 3 O2 + 2 H(+) = mycobilin b + Fe(2+) + 3 A + 3 H2O
Rhea reactions: heme b + 3 AH2 + 3 O2 + 2 H(+) = mycobilin a + Fe(2+) + 3 A + 3 H2O (RHEA:52232); heme b + 3 AH2 + 3 O2 + 2 H(+) = mycobilin b + Fe(2+) + 3 A + 3 H2O (RHEA:52236)

Swiss-Prot proteins (2 in 2 organisms):
- Mycobacterium tuberculosis (strain ATCC 25618 / H37Rv): mhuD (P9WKH3)
- Mycobacterium tuberculosis (strain CDC 1551 / Oshkosh): mhuD (P9WKH2)

This is EC 1.14.99.57, heme oxygenase (mycobilin-producing).
Class: Oxidoreductases (EC 1.-.-.-) > Acting on paired donors, with incorporation or reduction of molecular oxygen. The oxygen incorporated need not be derived from O2 (EC 1.14.-.-) > Miscellaneous (EC 1.14.99.-)
Comments:
- The enzyme, characterized from the bacterium Mycobacterium tuberculosis, is involved in heme degradation and iron utilization.
- The enzyme binds two stacked protoheme molecules per monomer.
- Unlike the canonical heme oxygenases, the enzyme does not release carbon monoxide or formaldehyde; instead, it forms unique products, named mycobilins, that retain the alpha-meso-carbon at the ring cleavage site as an aldehyde group.
- EC 1.6.2.4 can act as electron donor in vitro.
